MNXR155161: Transport of 15-Hydroxy- (8Z, 11Z, 13E)-Eicosatrienoate, Active

Reaction: H(+) [side 1] + 15(S)-HETrE [side 1] + ADP [side 1] + phosphate [side 1] = 15(S)-HETrE [side 2] + ATP [side 1] + H2O [side 1]
Mass and charge balanced. Transport between compartments.
Compounds:
- H(+) (MNXM1; mnx:PROTON), H, charge 1, SMILES [H+]
- 15(S)-HETrE (MNXM33401; chebi:88348), C20H34O3, charge 0, SMILES CCCCC[C@H](O)/C=C/C=C\C/C=C\CCCCCCC(=O)O
- ADP (MNXM40333; chebi:456216), C10H12N5O10P2, charge -3, SMILES NC1=NC=NC2=C1N=CN2[C@@H]1O[C@H](COP(=O)([O-])OP(=O)([O-])[O-])[C@@H](O)[C@H]1O
- phosphate (MNXM9; chebi:43474), HO4P, charge -2, SMILES [H]OP(=O)([O-])[O-]
- ATP (MNXM3; chebi:30616), C10H12N5O13P3, charge -4, SMILES NC1=NC=NC2=C1N=CN2[C@@H]1O[C@H](COP(=O)([O-])OP(=O)([O-])OP(=O)([O-])[O-])[C@@H](O)[C@H]1O
- H2O (WATER; mnx:WATER), H2O, charge 0, SMILES [H]O[H]

The same reaction in each source database:
- BiGG CE2537ABCt (Transport of 15-Hydroxy- (8Z, 11Z, 13E)-Eicosatrienoate, Active): ADP C10H12N5O10P2 [cytosol] + H+ [cytosol] + Phosphate [cytosol] + 15-hydroxy-(8Z,11Z,13E)-eicosatrienoate [cytosol] = ATP C10H12N5O13P3 [cytosol] + H2O H2O [cytosol] + 15-hydroxy-(8Z,11Z,13E)-eicosatrienoate [extracellular]
- VMH CE2537ABCt: Water [cytosol] + ATP [cytosol] + 15(S)-Hydroxyeicosatrienoic acid [extracellular] => h [cytosol] + ADP [cytosol] + hydrogenphosphate [cytosol] + 15(S)-Hydroxyeicosatrienoic acid [cytosol]
